Il22ra2: innate immunity interactions
Curated in InnateDB. Organism: Mus musculus.

Il22ra2 interacts with Il22 (physical association). fluorescence-activated cell sorting, T cell, lymphoma cell, PMID 19285080